# RARB+RXRB+CRABP2
Organism: Homo sapiens

Ligands in cell-cell communication lists:
RA (made or released through ALDH1A1+ALDH1A1): listed by CellChatDB v2; RA signalling; non-protein signaling
RA (made or released through ALDH1A2): listed by CellChatDB v2; RA signalling; non-protein signaling
RA (made or released through ALDH1A3): listed by CellChatDB v2; RA signalling; non-protein signaling
atRetinoicAcid (made or released through ALDH1A1): listed by CellPhoneDB v5; Signaling by Retinoic Acid; ligand-receptor
atRetinoicAcid (made or released through ALDH1A2): listed by CellPhoneDB v5; Signaling by Retinoic Acid; ligand-receptor
atRetinoicAcid (made or released through ALDH1A3): listed by CellPhoneDB v5; Signaling by Retinoic Acid; ligand-receptor